Organism: Pseudomonas aeruginosa PAO1
Location: Outer Membrane
General function: transport

Protein: Outer membrane lipoprotein OmlA precursor (omlA, PA4765); also called oprX